Organism: Homo sapiens

Complexes listed under this subunit:
[this subunit] x12 [PDB; PDB:8pnr, PDB:8pnm]

Subunit: KCTD15